# KDELR3
Organism: Homo sapiens
Identifier: O43731
Protein name: ER lumen protein-retaining receptor 3

Regulation collected from pathway and interaction resources:
E2F4 (Transcription factor E2F4) regulates transcription of KDELR3 [HTRIdb; PMID 17531812]
FOXP3 (Forkhead box protein P3) regulates transcription of KDELR3 [HTRIdb; PMID 20554955]
Binding partners, no direction known: TSPAN2 [HINT, HuRI; PMID 33961781]

Intercellular roles and location: intracellular, receptor, transmembrane